One subsystem of iJB785, a genome-scale metabolic model of Synechococcus elongatus PCC 7942: 10 reactions and 10 genes.

reaction | equation | compartment | EC | gene rule | PMID
Methanol transport via diffusion (extracellular to periplasm) | Methanol [extracellular space] <-> Methanol [periplasm] | several | - | - | -
Methanol reversible transport via diffusion (periplasm) | Methanol [periplasm] <-> Methanol [cytosol] | several | - | - | -
Alcohol dehydrogenase (methanol) | Methanol + NAD+ -> Formaldehyde + H+ + NADH | cytosol | 1.1.1.244 | SYNPCC7942_RS11615 or SYNPCC7942_RS08430 | -
Formaldehyde glutathione ligase (spontaneous) | Formaldehyde + Reduced glutathione -> Hydroxymethylglutathione | cytosol | 4.4.1.22 | - | -
Formaldehyde dehydrogenase | Hydroxymethylglutathione + NAD+ -> S-Formylglutathione + H+ + NADH | cytosol | 1.1.1.284 | SYNPCC7942_RS02340 | -
S-Formylglutathione hydralase | S-Formylglutathione + H2O -> Formate + Reduced glutathione + H+ | cytosol | 3.1.2.12 | SYNPCC7942_RS02335 | -
Lipoyl(octanoyl) transferase | H+ + Octanoyl-ACP (n-C8:0ACP) -> Acyl carrier protein + Octanoate (protein bound) | cytosol | - | SYNPCC7942_RS02760 or SYNPCC7942_RS07705 | -
Lipoate synthase | 2 S-Adenosyl-L-methionine + 2 L-Cysteine + 2 Reduced ferredoxin + Octanoate (protein bound) -> 2 L-Alanine + 2 5'-Deoxyadenosine + 2 Oxidized ferredoxin + Lipoate (protein bound) + 2 L-Methionine | cytosol | - | SYNPCC7942_RS11955 and SYNPCC7942_RS09790 and SYNPCC7942_RS02300 | -
Lipoate-ATP adenylate transferase | ATP + H+ + Lipoate -> Lipoyl-adenylate + Diphosphate | cytosol | - | SYNPCC7942_RS07220 | -
Lipoyl-adenylate protein ligase | Lipoyl-adenylate -> AMP + Lipoate (protein bound) | cytosol | - | SYNPCC7942_RS07220 | -

Subsystem: Cofactor biosynthesis: Lipoate biosynthesis